Ctla4 (MGI:MGI:88556)
GO-CAM causal activity model. Organism: Mus musculus.

Other statements:
- Ctla4 (located in external side of plasma membrane (part of CD4-positive, alpha-beta T cell)) [PMID 16227984]
- Ctla4 (part of protein complex involved in cell adhesion) [PMID 7544393]